Reaction: 2,6-Dihydroxynicotinate + H2O2 = O2 + 6-hydroxynicotinate + H2O
Mass and charge balanced.
Compounds:
- 2,6-Dihydroxynicotinate (MNXM1369056; seedM:cpd11202), C6H4NO4, charge -1, SMILES O=C1CC=C(C(=O)[O-])C(=O)N1
- H2O2 (MNXM732620; chebi:16240), H2O2, charge 0, SMILES [H]OO[H]
- O2 (MNXM735438; chebi:15379), O2, charge 0, SMILES O=O
- 6-hydroxynicotinate (MNXM773; chebi:57664), C6H4NO3, charge -1, SMILES O=C([O-])C1=CC=C(O)N=C1
- H2O (WATER; mnx:WATER), H2O, charge 0, SMILES [H]O[H]

The same reaction in each source database:
- ModelSEED: H2O + O2 + 6-Hydroxynicotinate = H2O2 + 2,6-Dihydroxynicotinate

Names: 6-hydroxynicotinate:O2 oxidoreductase; 6-hydroxynicotinate dehydrogenase; 6-hydroxynicotinate hydroxylase; 6-hydroxynicotinic acid dehydrogenase; 6-hydroxynicotinic acid hydroxylase; R07221
EC numbers: 1.17.3.3 (6-hydroxynicotinate dehydrogenase)
Source identifiers: ModelSEED rxn04998
MetaNetX MNXR197388
